Reaction: cis-1,2-Dichloroethene + 2 H+ <=> Vinyl chloride + Hydrochloric acid
KEGG reaction R05503

Equation:
cis-1,2-Dichloroethene + 2 H+ <=> Vinyl chloride + Hydrochloric acid

Compounds:
  H+ (C00080, H)
  Hydrochloric acid (C01327, HCl)
  cis-1,2-Dichloroethene (C06792, C2H2Cl2)
  Vinyl chloride (C06793, C2H3Cl)

Substrate-product pairs:
  cis-1,2-Dichloroethene / Vinyl chloride (RC01399)

Pathways:
  Chloroalkane and chloroalkene degradation (map00625)
  Metabolic pathways (map01100)
  Microbial metabolism in diverse environments (map01120)

Enzymes:
  (EC 1.97.1.-)

Comment:
  dichloroethene reductive dehalogenase
